EC 6.3.4.5: argininosuccinate synthase (BRENDA) (part 1 of 4)
Reaction: ATP + L-citrulline + L-aspartate = AMP + diphosphate + 2-(Nomega-L-arginino)succinate
Class: Ligases > Forming carbon-nitrogen bonds > Other carbon-nitrogen ligases
Synonyms: ARGG, Arginine succinate synthetase, argininosuccinate synthase, Argininosuccinate synthetase, Argininosuccinic acid synthetase, arininosuccinate synthetase, AS, ASS, ASS1, Citrulline--aspartate ligase, Citrulline-aspartate ligase, EAS, Elastin-binding protein, PyARG1, Synthetase, argininosuccinate, tAsS
BRENDA pathways: urea cycle
KEGG pathways: Alanine, aspartate and glutamate metabolism; Biosynthesis of secondary metabolites
MetaCyc pathways: L-arginine biosynthesis I (via L-ornithine); L-arginine biosynthesis II (acetyl cycle); L-arginine biosynthesis III (via N-acetyl-L-citrulline); L-arginine biosynthesis IV (archaea); canavanine biosynthesis; nitric oxide biosynthesis II (mammals); urea cycle

Protein:
- Pisum sativum, Bos taurus, Rattus norvegicus, Homo sapiens, Felis catus, Mus musculus, Sus scrofa, Canis lupus familiaris, Escherichia coli, Thermus thermophilus, Thermus thermophilus HB8 / ATCC 27634 / DSM 579, Daucus carota, Rhizophagus intraradices, Pyrococcus furiosus, Saccharolobus solfataricus, Saccharolobus solfataricus P1 [Shargool 1971, Ratner 1973, Saheki 1975, Saheki 1977, Rochovansky 1977, Matsuda 1979, Takada 1979a, O'Brien 1979, Takada 1979b, Kimball 1980, Saheki 1986, Ratner 1982, Saheki 1983, Raushell 1983, Raushel 1984, Kumar 1985, Isayama 1997, Demarquoy 1995, Demarquoy 1994, Patejunas 1994, Arnt-Ramos 1992, Isahiki 1989, Wakui 1992, Yu 1995, Shen 2003]
- further papers [Lemke 2002, Goto 2002, Kawahara 2001, Brasse-Lagnel 2005, Goodwin 2004, Hao 2004, Pendleton 2005, Goodwin 2007, Brasse-Lagnel 2006, Bizzoco 2007, Kim 2006, Satoh 2006, Cruz 2007, Goodwin 2008, Corbin 2008, Guei 2008, Bowles 2008, Ibarra-Gonzalez 2010, Nicholson 2009, Delage 2010, Guerreiro 2009, Nagasaka 2009, Prima 2011, Van de Casteele 1990]
- Sprague-Dawley rats; Rattus norvegicus [Hammermann 1998]
- Wistar rats, 2 days old; Rattus norvegicus [Kawahara 2001]
- adult-type citrullinemia with neuro-psychiatric symptoms of late onset, 24-28 years old, caused by ASS abnormalities; Homo sapiens [Saheki 1986]
- human tumor necrosis factor-alpha transgenic mice, 4 and 8 weeks old, and age-matched CBA x C57B1/6 wild-type controls; Mus musculus [Hukkanen 2003]
- male C3H/He, C57BL/6, and BALB/c mice; Mus musculus [Satoh 2008]
- male Wistar rats; Rattus norvegicus [Van Geldre 2002]
- mutant MG409; Saccharomyces cerevisiae, Saccharomyces cerevisiae 1278b [Hilger 1979]
- wild-type and mutant enzymes; wild-type and mutant enzyme; citrullinemia is an autosomal recessive disease caused by a deficiency of argininosuccinate synthetase; Homo sapiens [Shaheen 1994]
- argG (P59846); Thermus thermophilus, Thermus thermophilus HB8 / ATCC 27634 / DSM 579 [Goto 2003]
- ass (Q2Z0F6); Agaricus bisporus [Wagemaker 2007]
- ASS1 (P00966); Homo sapiens [Zhao 2008, Larovere 2009, Engel 2009, Prima 2011, Mun 2011, Bateman 2017, Wu 2015, Henriet 2017]
- ASS1 (P00966) (ASS1); Homo sapiens [Karlberg 2008]
- Ass1 (P16460); Mus musculus [Guerreiro 2009, Lu 2014, Huang 2014, Miyamoto 2017]
- H9BG20; Leishmania donovani, Leishmania donovani AG83 [Lakhal-Naouar 2012, Sardar 2016]
- LINJ_23_0300 (A4I066) (antimonial-sensitive and antimonial-resistant strains); Leishmania infantum [El Fadili 2009]
- PyARG1 (Q0KKQ0); Neopyropia yezoensis [Endo 2006]
- S4V5K7; Protopterus annectens [Chng 2014]

Reaction and mechanism:
- ATP + L-citrulline + L-aspartate = AMP + diphosphate + 2-(Nomega-L-arginino)succinate (catalytic mechanism); Thermus thermophilus [Goto 2002]
- ATP + L-citrulline + L-aspartate = AMP + diphosphate + 2-(Nomega-L-arginino)succinate (detailed catalytic mechanism); Escherichia coli [Lemke 2002]
- ATP + L-citrulline + L-aspartate = AMP + diphosphate + 2-(Nomega-L-arginino)succinate (detailed catalytic mechanism, stereochemistry); Thermus thermophilus [Goto 2003]
- ATP + L-citrulline + L-aspartate = AMP + diphosphate + 2-(Nomega-L-arginino)succinate (essential Arg in the active site participates in the binding of ATP and diphosphate. The binding of ATP and diphosphate at the same site is mutually exclusive); Bos taurus [Kumar 1985]
- ATP + L-citrulline + L-aspartate = AMP + diphosphate + 2-(Nomega-L-arginino)succinate (it is found that argininosuccinate synthetase is the major lipid A-interacting protein in liver. Argininosuccinate synthetase also inhibits the biological activities of natural lipid A and rough-type lipopolysaccharide and but not smooth-type lipopolysaccharide. Argininosuccinate synthetase enzyme activity is inhibited by lipid A and rough-type lipopolysaccharide and smooth-type lipopolysaccharide.); Mus musculus [Satoh 2006]
- ATP + L-citrulline + L-aspartate = AMP + diphosphate + 2-(Nomega-L-arginino)succinate (mechanism); Bos taurus [Ratner 1973]
- ATP + L-citrulline + L-aspartate = AMP + diphosphate + 2-(Nomega-L-arginino)succinate (ordered addition of MgATP2-, citrulline, and aspartate, followed by ordered release of argininosuccinate, magnesiumdiphosphate and AMP); Bos taurus [Raushell 1983]
- ATP + L-citrulline + L-aspartate = AMP + diphosphate + 2-(Nomega-L-arginino)succinate (rapid-equilibrium random mechanism); Saccharomyces cerevisiae [Hilger 1979]

Natural substrates and products:
- ASS binds to and inactivates lipopolysaccharide and lipid A, overview; Mus musculus [Satoh 2008]
- adult-type citrullinemia with neuro-psychiatric symptoms of late onset, 24-28 years old, caused by argininosuccinate synthetase abnormalities; Homo sapiens [Saheki 1986]
- citrullinemia is an autosomal recessive disease caused by a deficiency of argininosuccinate synthetase; Homo sapiens [Shaheen 1994]
- factors like diets, hormones and pro-inflammatory stimuli regulate ASS gene expression primarily at the transcription level; Homo sapiens [Guei 2008]
- in mammals, the urea-cycle enzymes ASS and argininosuccinatelyase are part of an additional pathway together with the enzyme nitric oxide synthase, forming the arginine-citrulline cycle; Homo sapiens [Karlberg 2008]
- involved in L-arginine synthesis from L-citrulline, urea cycle, rate-limiting enzyme for high output NO generation, inducible enzyme, AS synthesis is more strictly regulated at the posttranscriptional than the transcriptional level in vivo; Mus musculus [Hukkanen 2003]
- involved in the recycling of L-citrulline to L-arginine; Rattus norvegicus [Hammermann 1998]
- pancreatic cancer cell lines deficient in argininosuccinate synthetase are sensitive to arginine deprivation by arginine deiminase; Homo sapiens [Bowles 2008]
- the enzyme interacts and cooperates with NADPH sensor protein, HSCARG, in downregulation of nitric oxide synthesis, the enzyme interacts with the dimerization region of HSCARG, amino acid residues 153-189, HSCARG regulation of AS activity is crucial for maintaining the intracellular balance between redox state and nitric oxide levels, overview; Homo sapiens [Zhao 2008]
- urea cycle, enzyme of citrulline-arginine recycling, which is important for high output production of NO in activated microglial cells, inducible enzyme; Mus musculus, Rattus norvegicus [Kawahara 2001]
- ATP + L-citrulline + L-Asp -> ? (anabolic function in biosynthesis of Arg and catabolic function as the first enzyme of citrulline utilization as nitrogen source); Saccharomyces cerevisiae, Saccharomyces cerevisiae 1278b [Hilger 1979]
- ATP + L-citrulline + L-Asp -> ? (mechanism to recycle citrulline, formed in the nervous system via nitric oxide synthetase, EC 1.14.13.39, activity, back to the nitric oxide precursor, L-Arg); Rattus norvegicus [Arnt-Ramos 1992]
- ATP + L-citrulline + L-Asp -> ? (third reaction of urea cycle); Rattus norvegicus [Demarquoy 1995]
- ATP + L-citrulline + L-Asp -> ? (urea-cycle enzyme); Homo sapiens [Shaheen 1994]
- ATP + L-citrulline + L-Asp -> AMP + diphosphate + L-argininosuccinate (IL-1beta stimulates argininosuccinate synthetase gene expression through NF-kappaB in Caco-2 cells); Homo sapiens [Brasse-Lagnel 2005]
- ATP + L-citrulline + L-Asp -> AMP + diphosphate + L-argininosuccinate (argininosuccinate synthase catalyzes the rate-limiting step in the recycling of citrulline to arginine, which in endothelial cells, is tighly coupled to the production of nitric oxide. The upstream open reading frame found in the extended, overlapping 5'-untranslated region of argininosuccinate synthase mRNA species suppresses endothelial argininosuccinate expression providing a novel mechanism for regulating endothelial NO production by limiting the availability of arginine); Bos taurus [Pendleton 2005]
- ATP + L-citrulline + L-Asp -> AMP + diphosphate + L-argininosuccinate (argininosuccinate synthase expression is required to maintain nitric oxide production and cell viability in aortic endothelial cells); Bos taurus [Goodwin 2004]
- ATP + L-citrulline + L-Asp -> AMP + diphosphate + L-argininosuccinate (the substrate for NO synthesis, L-arginine can be regenerated from the L-citrulline the coproduct of nitric-oxide synthase. This requires the sequential action of two enzymes, argininosuccinate synthetase and argininosuccinate lyase); Homo sapiens [Hao 2004]
- ATP + L-citrulline + L-aspartate -> AMP + diphosphate + 2-(Nomega-L-arginino)succinate; Homo sapiens, Pyrococcus furiosus, Leishmania donovani [Bowles 2008, Van de Casteele 1990, Lakhal-Naouar 2012]
- ATP + L-citrulline + L-aspartate -> AMP + diphosphate + 2-(Nomega-L-arginino)succinate (Sulfolobus solfataricus lacks ornithine acetyltransferase and thus forms N-acetylglutamate exclusively via the energetically less favourable reaction catalysed by N-acetylglutamate synthase, investing 1 mol of acetyl CoA per mol of N-acetyl intermediate synthesized); Saccharolobus solfataricus, Saccharolobus solfataricus P1 [Van de Casteele 1990]
- ATP + L-citrulline + L-aspartate -> AMP + diphosphate + 2-(Nomega-L-arginino)succinate (argininosuccinate synthase is essential for endothelial nitric oxide production, vascular NO production is regulated by dynamic argininosuccinate synthase phosphorylation); Bos taurus [Corbin 2008]
- ATP + L-citrulline + L-aspartate -> AMP + diphosphate + 2-(Nomega-L-arginino)succinate (citrulline-aspartate ligase is the rate-limiting enzyme in the synthesis of the amino acid arginine. Type I citrullinaemia is a disorder caused by mutations in the ASS gene leading to reduced or abolished activity of the ASS enzyme); Homo sapiens [Karlberg 2008]
- ATP + L-citrulline + L-aspartate -> AMP + diphosphate + 2-(Nomega-L-arginino)succinate (rate-limiting enzyme in nitric oxide synthesis, negative feedback mechanism, overview); Homo sapiens [Zhao 2008]
- ATP + L-citrulline + L-aspartate -> AMP + diphosphate + 2-(Nomega-L-arginino)succinate (rate-limiting enzyme of the urea cycle); Mus musculus [Satoh 2008]
- ATP + L-citrulline + L-aspartate -> AMP + diphosphate + 2-(Nomega-L-arginino)succinate (the caveolar-localized endothelial argininosuccinate synthase catalyzes the rate-limiting step of the citrulline-NO cycle, involving not only the regulation of endothelial nitric oxide synthase, but also regulation of cycle, overview); Bos taurus [Goodwin 2008]
- ATP + L-citrulline + L-aspartate -> AMP + diphosphate + 2-(Nomega-L-arginino)succinate (the enzyme plays an important role as the rate-limiting step required for converting L-citrulline to argininosuccinate to provide arginine); Leishmania donovani, Leishmania donovani AG83 [Sardar 2016]
- ATP + L-citrulline + L-aspartate -> AMP + diphosphate + 2-(Nomega-L-arginino)succinate (the key enzyme in the urea cycle participates in many metabolic processes including arginine biosynthesis and the citrulline-nitric oxide cycle); Homo sapiens [Guei 2008]
- ATP + L-citrulline + L-aspartate -> AMP + diphosphate + L-argininosuccinate (mediates transformation of L-citrulline to L-arginine in the ureum cycle in hepatocytes, first step in L-citrulline recycling pathway); Rattus norvegicus [Van Geldre 2002]
- ATP + L-citrulline + L-aspartate -> AMP + diphosphate + L-argininosuccinate (penultimate step in the biosnthesis of arginine, rate-limiting enzyme of both the urea and arginine-citrulline cycles); Escherichia coli [Lemke 2002]
- ATP + L-citrulline + L-aspartate -> AMP + diphosphate + L-argininosuccinate (second step of urea cycle); Thermus thermophilus, Thermus thermophilus HB8 / ATCC 27634 / DSM 579 [Goto 2002]
- ATP + L-citrulline + L-aspartate -> AMP + diphosphate + L-argininosuccinate (seventh step of the arginine biosynthesis, second step of the urea cycle); Thermus thermophilus, Thermus thermophilus HB8 / ATCC 27634 / DSM 579 [Goto 2003]
- ATP + L-citrulline + L-aspartate -> AMP + diphosphate + L-argininosuccinate (the rate-limiting enzyme for converting citrulline to arginine); Mus musculus, Homo sapiens, Canis lupus familiaris [Shen 2003]

Substrates and products:
- ATP + citrulline + aspartate -> AMP + diphosphate + 2-(Nomega-L-arginino)succinate; Rattus norvegicus, Bos taurus, Homo sapiens [Saheki 1975, Saheki 1977, Rochovansky 1977, Kimball 1980, Saheki 1983, Shaheen 1994]
- ATP + citrulline + aspartate -> AMP + diphosphate + 2-(Nomega-L-arginino)succinate (assay at pH 7.8, 37°C, reaction stopped by addition of molybdate buffer); Mus musculus [Guerreiro 2009]
- ATP + L-citrulline + 3-nitro-2-aminopropanoate -> ? (60% of the maximal activity with Asp); Bos taurus [Raushell 1983]
- ATP + L-citrulline + L-Asp -> AMP + diphosphate + L-argininosuccinate; Pisum sativum, Rattus norvegicus, Bos taurus, Homo sapiens, Felis catus, Mus musculus, Sus scrofa [Shargool 1971, Saheki 1975, Rochovansky 1977, Matsuda 1979, Takada 1979a, O'Brien 1979, Takada 1979b, Kimball 1980, Saheki 1986, Ratner 1982, Saheki 1983, Raushell 1983, Raushel 1984, Kumar 1985, Isayama 1997, Demarquoy 1995, Demarquoy 1994, Patejunas 1994, Arnt-Ramos 1992, Isahiki 1989, Wakui 1992, Yu 1995, Shaheen 1994]
- ATP + L-citrulline + L-Asp -> AMP + diphosphate + L-argininosuccinate (D-Asp is inactive as substrate); Bos taurus [Ratner 1973]
- ATP + L-citrulline + L-Asp -> AMP + diphosphate + L-argininosuccinate (r); Bos taurus, Rattus norvegicus, Saccharomyces cerevisiae, Saccharomyces cerevisiae 1278b [Ratner 1973, Saheki 1977, Hilger 1979]
- ATP + L-citrulline + L-aspartate -> AMP + diphosphate + 2-(Nomega-L-arginino)succinate; Bos taurus, Homo sapiens, Mus musculus, Saccharolobus solfataricus, Saccharolobus solfataricus P1, Leishmania donovani, Leishmania donovani AG83 [Goodwin 2008, Corbin 2008, Guei 2008, Satoh 2008, Zhao 2008, Van de Casteele 1990, Sardar 2016]
- ATP + L-citrulline + L-aspartate -> AMP + diphosphate + 2-(Nomega-L-arginino)succinate (substrate binding structures, overview); Homo sapiens [Karlberg 2008]
- ATP + L-citrulline + L-aspartate -> AMP + diphosphate + L-argininosuccinate; Rattus norvegicus, Mus musculus, Rhizophagus intraradices [Van Geldre 2002, Hammermann 1998, Satoh 2006, Cruz 2007]
- ATP + L-citrulline + L-aspartate -> AMP + diphosphate + L-argininosuccinate (catalyzes the coupling reaction between citrulline and arginine to form argininosuccinic acid); Mus musculus, Homo sapiens, Canis lupus familiaris [Shen 2003]
- ATP + L-citrulline + L-aspartate <=> AMP + diphosphate + L-argininosuccinate (ATP induces conformational changes in the nucleotide binding domain, each monomer of tetrameric EAS consists of a nucleotide binding domain and a novel catalytic/multimerization domain, detailed catalytic mechanism via adenylated citrulline intermediate, active site structure); Escherichia coli [Lemke 2002]
- ATP + L-citrulline + L-aspartate <=> AMP + diphosphate + L-argininosuccinate (ATP-dependent condensation of citrulline with aspartate, detailed mechanism via citrullyl-AMP intermediate, stereochemistry of catalysis, no conformational change upon binding of ATP, active site structure); Thermus thermophilus, Thermus thermophilus HB8 / ATCC 27634 / DSM 579 [Goto 2003]
- ATP + L-citrulline + L-aspartate <=> AMP + diphosphate + L-argininosuccinate (ATP-dependent condensation of citrulline with aspartate, no conformational change upon binding of substrates, mechanism via citrullyl-AMP intermediate, active site structure); Thermus thermophilus, Thermus thermophilus HB8 / ATCC 27634 / DSM 579 [Goto 2002]
- ATP + L-citrulline + threo-beta-hydroxy-DL-Asp -> ?; Bos taurus [Ratner 1973]
- ATP + L-citrulline + threo-beta-methyl-L-Asp -> ?; Bos taurus [Ratner 1973]
- dATP + L-citrulline + L-Asp -> dAMP + diphosphate + L-argininosuccinate (2.6% as active as ATP); Rattus norvegicus [Saheki 1977]

References:
[Shargool 1971] Shargool, P.D. Purification of argininosuccinate synthetase from cotyledons of germinating peas (1971), Phytochemistry, 10, 2029-2032.
[Ratner 1973] Ratner, S. Enzymes of arginine and urea synthesis (1973), Adv. Enzymol. Relat. Areas Mol. Biol., 39, 1-90.
[Saheki 1975] Saheki, T.; Kusumi, T.; Takada, S.; Katsunuma, T.; Katunuma, N. Crystallization and some properties of argininosuccinate synthetase from rat liver (1975), FEBS Lett., 58, 314-317.
[Saheki 1977] Saheki, T.; Kusumi, T.; Takada, S.; Katsunuma, T. Studies of rat liver argininosuccinate synthetase. I. Physicochemical, catalytic, and immunochemical properties (1977), J. Biochem., 81, 687-696.
[Rochovansky 1977] Rochovansky, O.; Kodowaki, H.; Ratner, S. Biosynthesis of urea. Molecular and regulatory properties of crystalline argininosuccinate synthetase (1977), J. Biol. Chem., 252, 5287-5294.
[Matsuda 1979] Matsuda, Y.; Tsuji, A.; Katunuma, N.; Hayashi, M.; Takahashi, Y. Studies on liver argininosuccinate synthetase in a patient with citrullinemia and in normal subjects (1979), J. Biochem., 85, 191-195.
[Hilger 1979] Hilger, F.; Simon, J.P.; Stalon, V. Yeast argininosuccinate synthetase. Purification, structural and kinetic properties (1979), Eur. J. Biochem., 94, 153-163.
[Takada 1979a] Takada, S.; Saheki, T.; Igarashi, Y.; Katsunuma, T. Studies on rat liver argininosuccinate synthetase. Inhibition by various amino acids (1979), J. Biochem., 85, 1309-1314.
[O'Brien 1979] O'Brien, W.E. Isolation and characterization of argininosuccinate synthetase from human liver (1979), Biochemistry, 18, 5353-5356.
[Takada 1979b] Takada, S.; Kusumi, T.; Saheki, T.; Tsuda, M.; Katsunuma, T. Studies of rat liver argininosuccinate synthetase. The presence of three forms, and their physicochemical, catalytic, and immunochemical properties (1979), J. Biochem., 86, 1353-1359.
[Kimball 1980] Kimball, M.E.; Jacoby, L.B. Purification and properties of argininosuccinate synthetase from normal and canavanine-resistant human lymphoblasts (1980), Biochemistry, 19, 705-709.
[Saheki 1986] Saheki, T.; Tsuda, M.; Takada, S.; Kusumi, K.; Katsunuma, T. Role of argininosuccinate synthetase in the regulation of urea synthesis in the rat and argininosuccinate synthetase-associated metabolic disorder in man (1986), Adv. Enzyme Regul., 18, 221-238.
[Ratner 1982] Ratner, S. Argininosuccinate synthetase of bovine liver: chemical and physical properties (1982), Proc. Natl. Acad. Sci. USA, 79, 5197-5199.
[Saheki 1983] Saheki, T.; Sase, M.; Nakano, K.; Azuma, F.; Katsunuma, T. Some properties of argininosuccinate synthetase purified from human liver and a comparison with the rat liver enzyme (1983), J. Biochem., 93, 1531-1537.
[Raushell 1983] Raushell, F.M.; Seiglie, J.L. Kinetic mechanism of argininosuccinate synthetase (1983), Arch. Biochem. Biophys., 225, 979-985.
[Raushel 1984] Raushel, F.M. Nitro analogs of substrates for argininosuccinate synthetase and argininosuccinate lyase (1984), Arch. Biochem. Biophys., 232, 520-525.
[Kumar 1985] Kumar, S.; Lennane, J.; Ratner, S. Argininosuccinate synthetase: essential role of cysteine and arginine residues in relation to structure and mechanism of ATP activation (1985), Proc. Natl. Acad. Sci. USA, 82, 6745-6749.
[Isayama 1997] Isayama, H.; Nakamura, H.; Kanemura, H.; Kobayashi, K.; Emson, P.C.; Kawabuchi, M.; Tashiro, N. Distribution and co-localization of nitric oxide synthetase and argininosuccinate synthetase in the cat hypothalamus (1997), Arch. Histol. Cytol., 60, 477-492.
[Demarquoy 1995] Demarquoy, J.; Fairand, A.; Gautier, C.; Vaillant, T. Regulation of argininosuccinate synthetase level by corticosteroid and pancreatic hormones during perinatal period (1995), Mol. Cell. Biochem., 143, 47-51.
[Demarquoy 1994] Demarquoy, J.; Fairand, A.; Gautier, C.; Vaillant, R. Demonstration of argininosuccinate synthetase activity associated with mitochondrial membrane: characterization and hormonal regulation (1994), Mol. Cell. Biochem., 136, 145-155.
[Patejunas 1994] Patejunas, G.; Bradley, A.; Beaudet, A.L.; O'Brien, W.E. Generation of a mouse model for citrullinemia by targeted disruption of the argininosuccinate synthetase gene (1994), Somat. Cell Mol. Genet., 20, 55-60.
[Arnt-Ramos 1992] Arnt-Ramos, L.R.; O'Brien, W.E.; Vincent, S.R. Immunohistochemical localization of argininosuccinate synthetase in the rat brain in relation to nitric oxide synthase-containg neurons (1992), Neuroscience, 51, 773-789.
[Isahiki 1989] Isahiki, Y.; Noda, T.; Kobayashi, K.; Sase, M.; Saheki, T.; Titani, K. Identification of essential arginine residue(s) for Mg-ATP binding of human argininosuccinate synthetase (1989), Protein Seq. Data Anal., 2, 283-287.
[Wakui 1992] Wakui, H.; Komatsuda, A.; Itoh, H.; Kobayashi, R.; Nakamoto, Y.; Miura, A.B. Renal argininosuccinate synthetase: purification, immunohistochemical localization, and elastin-binding property (1992), Renal Physiol. Biochem., 15, 1-9.
[Yu 1995] Yu, Y.; Terada, K.; Nagasaki, A.; Takiguchi, M.; Mori, M. Preparation of recombinant argininosuccinate synthetase and arguininosuccinate lyase: expression of the enzymes in rat tissues (1995), J. Biochem., 117, 952-957.
[Shaheen 1994] Shaheen, N.; Kobayashi, K.; Terazono, H.; Fukushige, T.; Horiuchi, M.; Saheki, T. Characterization of human wild-type and mutant argininosuccinate synthetase proteins expressed in bacterial cells (1994), Enzyme Protein, 95, 251-264.
[Shen 2003] Shen, L.J.; Lin, W.C.; Beloussow, K.; Shen, W.C. Resistance to the anti-proliferative activity of recombinant arginine deiminase in cell culture correlates with the endogenous enzyme, argininosuccinate synthetase (2003), Cancer Lett., 191, 165-170.
[Van Geldre 2002] Van Geldre, L.A.; Timmermans, J.P.; Lefebvre, R.A. L-citrulline recycling by argininosuccinate synthetase and lyase in rat gastric fundus (2002), Eur. J. Pharmacol., 455, 149-160.
[Lemke 2002] Lemke, C.T.; Howell, P.L. Substrate induced conformational changes in argininosuccinate synthetase (2002), J. Biol. Chem., 277, 13074-13081.
[Goto 2002] Goto, M.; Nakajima, Y.; Hirotsu, K. Crystal structure of argininosuccinate synthetase from Thermus thermophilus HB8. Structural basis for the catalytic action (2002), J. Biol. Chem., 277, 15890-15896.
[Goto 2003] Goto, M.; Omi, R.; Miyahara, I.; Sugahara, M.; Hirotsu, K. Structures of argininosuccinate synthetase in enzyme-ATP substrates and enzyme-AMP product forms. Stereochemistry of the catalytic reaction (2003), J. Biol. Chem., 278, 22964-22971.
[Hukkanen 2003] Hukkanen, M.; Platts, L.A.M.; Haralambous, S.; Ainola, M.; Konttinen, Y.T.; Kollias, G.; Polak, J.M. Induction of inducible nitric oxide synthase, argininosuccinate synthase, and GTP cyclohydrolase I in arthritic joints of human tumor necrosis factor-alpha transgenic mice (2003), J. Rheumatol., 30, 652-659.
[Kawahara 2001] Kawahara, K.; Gotoh, T.; Oyadomari, S.; Kajizono, M.; Kuniyasu, A.; Ohsawa, K.; Imai, Y.; Kohsaka, S.; Nakayama, H.; Mori, M. Co-induction of argininosuccinate synthetase, cationic amino acid transporter-2, and nitric oxide synthase in activated murine microglial cells (2001), Mol. Brain Res., 90, 165-173.
[Hammermann 1998] Hammermann, R.; Bliesener, N.; Mossner, J.; Klasen, S.; Wiesinger, H.; Wessler, I.; Racke, K. Inability of rat alveolar macrophages to recycle L-citrulline to L-arginine despite induction of argininosuccinate synthetase mRNA and protein, and inhibition of nitric oxide synthesis by exogenous L-citrulline (1998), Naunyn Schmiedebergs Arch. Pharmacol., 358, 601-607.
[Brasse-Lagnel 2005] Brasse-Lagnel, C.; Lavoinne, A.; Fairand, A.; Vavasseur, K.; Husson, A. IL-1beta stimulates argininosuccinate synthetase gene expression through NF-kappaB in Caco-2 cells (2005), Biochimie, 87, 403-409.
[Goodwin 2004] Goodwin, B.L.; Solomonson, L.P.; Eichler, D.C. Argininosuccinate synthase expression is required to maintain nitric oxide production and cell viability in aortic endothelial cells (2004), J. Biol. Chem., 279, 18353-18360.
[Hao 2004] Hao, G.; Xie, L.; Gross, S.S. Argininosuccinate synthetase is reversibly inactivated by S-nitrosylation in vitro and in vivo (2004), J. Biol. Chem., 279, 36192-36200.
[Pendleton 2005] Pendleton, L.C.; Goodwin, B.L.; Solomonson, L.P.; Eichler, D.C. Regulation of endothelial argininosuccinate synthase expression and NO production by an upstream open reading frame (2005), J. Biol. Chem., 280, 24252-24260.
[Goodwin 2007] Goodwin, B.L.; Pendleton, L.C.; Levy, M.M.; Solomonson, L.P.; Eichler, D.C. Tumor necrosis factor-alpha reduces argininosuccinate synthase expression and nitric oxide production in aortic endothelial cells (2007), Am. J. Physiol. Heart Circ. Physiol., 293, H1115-H1121.
[Brasse-Lagnel 2006] Brasse-Lagnel, C.; Lavoinne, A.; Fairand, A.; Vavasseur, K.; Deniel, N.; Husson, A. Biphasic effect of IL-1beta on the activity of argininosuccinate synthetase in Caco-2 cells. Involvement of nitric oxide production (2006), Biochimie, 88, 607-612.
[Bizzoco 2007] Bizzoco, E.; Vannucchi, M.G.; Faussone-Pellegrini, M.S. Transient ischemia increases neuronal nitric oxide synthase, argininosuccinate synthetase and argininosuccinate lyase co-expression in rat striatal neurons (2007), Exp. Neurol., 204, 252-259.
[Kim 2006] Kim, I.S.; Ki, C.S.; Kim, J.W.; Lee, M.; Jin, D.K.; Lee, S.Y. Characterization of late-onset citrullinemia 1 in a Korean patient: confirmation by argininosuccinate synthetase gene mutation analysis (2006), J. Biochem. Mol. Biol., 39, 400-405.
[Satoh 2006] Satoh, M.; Iwahori, T.; Sugawara, N.; Yamazaki, M. Liver argininosuccinate synthase binds to bacterial lipopolysaccharides and lipid A and inactivates their biological activities (2006), J. Endotoxin Res., 12, 21-38.
[Endo 2006] Endo, H.; Ootsuka, S.; Fukuda, S.; Kitade, Y.; Saga, N. Functional complementation of an arginine auxotrophic yeast mutant by an argininosuccinate synthetase from Porphyra yezoensis (Rhodophyta) (2006), J. Phycol., 42, 1066-1071.
[Wagemaker 2007] Wagemaker, M.J.; Eastwood, D.C.; van der Drift, C.; Jetten, M.S.; Burton, K.; Van Griensven, L.J.; Op den Camp, H.J. Argininosuccinate synthetase and argininosuccinate lyase: two ornithine cycle enzymes from Agaricus bisporus (2007), Mycol. Res., 111, 493-502.
[Cruz 2007] Cruz, C.; Egsgaard, H.; Trujillo, C.; Ambus, P.; Requena, N.; Martins-Loucao, M.A.; Jakobsen, I. Enzymatic evidence for the key role of arginine in nitrogen translocation by arbuscular mycorrhizal fungi (2007), Plant Physiol., 144, 782-792.
[Karlberg 2008] Karlberg, T.; Collins, R.; van den Berg, S.; Flores, A.; Hammarstroem, M.; Hoegbom, M.; Holmberg Schiavone, L.; Uppenberg, J. Structure of human argininosuccinate synthetase (2008), Acta Crystallogr. Sect. D, 64, 279-286.
[Goodwin 2008] Goodwin, B.L.; Corbin, K.D.; Pendleton, L.C.; Levy, M.M.; Solomonson, L.P.; Eichler, D.C. Troglitazone up-regulates vascular endothelial argininosuccinate synthase (2008), Biochem. Biophys. Res. Commun., 370, 254-258.
[Corbin 2008] Corbin, K.D.; Pendleton, L.C.; Solomonson, L.P.; Eichler, D.C. Phosphorylation of argininosuccinate synthase by protein kinase A (2008), Biochem. Biophys. Res. Commun., 377, 1042-1046.
[Guei 2008] Guei, T.R.; Liu, M.C.; Yang, C.P.; Su, T.S. Identification of a liver-specific cAMP response element in the human argininosuccinate synthetase gene (2008), Biochem. Biophys. Res. Commun., 377, 257-261.
[Satoh 2008] Satoh, M.; Ando, S.; Shinoda, T.; Yamazaki, M. Clearance of bacterial lipopolysaccharides and lipid A by the liver and the role of argininosuccinate synthase (2008), Innate Immun., 14, 51-60.
[Bowles 2008] Bowles, T.L.; Kim, R.; Galante, J.; Parsons, C.M.; Virudachalam, S.; Kung, H.J.; Bold, R.J. Pancreatic cancer cell lines deficient in argininosuccinate synthetase are sensitive to arginine deprivation by arginine deiminase (2008), Int. J. Cancer, 123, 1950-1955.
[Zhao 2008] Zhao, Y.; Zhang, J.; Li, H.; Li, Y.; Ren, J.; Luo, M.; Zheng, X. An NADPH sensor protein (HSCARG) down-regulates nitric oxide synthesis by association with argininosuccinate synthetase and is essential for epithelial cell viability (2008), J. Biol. Chem., 283, 11004-11013.
[Larovere 2009] Larovere, L.E.; Angaroni, C.J.; Antonozzi, S.L.; Bezard, M.B.; Shimohama, M.; de Kremer, R.D. Citrullinemia type I, classical variant. Identification of ASS-p~G390R (c.1168G>A) mutation in families of a limited geographic area of Argentina: a possible population cluster (2009), Clin. Biochem., 42, 1166-1168.
[Ibarra-Gonzalez 2010] Ibarra-Gonzalez, I.; Fernandez-Lainez, C.; Vela-Amieva, M. Clinical and biochemical characteristics of patients with urea cycle disorders in a developing country (2010), Clin. Biochem., 43, 461-466.
[El Fadili 2009] El Fadili, K.; Drummelsmith, J.; Roy, G.; Jardim, A.; Ouellette, M. Down regulation of KMP-11 in Leishmania infantum axenic antimony resistant amastigotes as revealed by a proteomic screen (2009), Exp. Parasitol., 123, 51-57.
[Engel 2009] Engel, K.; Höhne, W.; Häberle, J. Mutations and polymorphisms in the human argininosuccinate synthetase (ASS1) gene (2009), Hum. Mutat., 30, 300-307.
[Nicholson 2009] Nicholson, L.J.; Smith, P.R.; Hiller, L.; Szlosarek, P.W.; Kimberley, C.; Sehouli, J.; Koensgen, D.; Mustea, A.; Schmid, P.; Crook, T. Epigenetic silencing of argininosuccinate synthetase confers resistance to platinum-induced cell death but collateral sensitivity to arginine auxotrophy in ovarian cancer (2009), Int. J. Cancer, 125, 1454-1463.
[Delage 2010] Delage, B.; Fennell, D.A.; Nicholson, L.; McNeish, I.; Lemoine, N.R.; Crook, T.; Szlosarek, P.W. Arginine deprivation and argininosuccinate synthetase expression in the treatment of cancer (2010), Int. J. Cancer, 126, 2762-2772.
[Guerreiro 2009] Guerreiro, J.R.; Lameu, C.; Oliveira, E.F.; Klitzke, C.F.; Melo, R.L.; Linares, E.; Augusto, O.; Fox, J.W.; Lebrun, I.; Serrano, S.M.; Camargo, A.C. Argininosuccinate synthetase is a functional target for a snake venom anti-hypertensive peptide: role in arginine and nitric oxide production (2009), J. Biol. Chem., 284, 20022-20033.
[Nagasaka 2009] Nagasaka, H.; Tsukahara, H.; Yorifuji, T.; Miida, T.; Murayama, K.; Tsuruoka, T.; Takatani, T.; Kanazawa, M.; Kobayashi, K.; Okano, Y.; Takayanagi, M. Evaluation of endogenous nitric oxide synthesis in congenital urea cycle enzyme defects (2009), Metab. Clin. Exp., 58, 278-282.
[Prima 2011] Prima, V.; Wang, A.; Molina, G.; Wang, K.K.; Svetlov, S.I. Inhibition of LPS toxicity by hepatic argininosuccinate synthase (ASS): Novel roles for ASS in innate immune responses to bacterial infection (2011), Int. Immunopharmacol., 11, 1180-1188.
[Mun 2011] Mun, G.I.; Kim, I.S.; Lee, B.H.; Boo, Y.C. Endothelial argininosuccinate synthetase 1 regulates nitric oxide production and monocyte adhesion under static and laminar shear stress conditions (2011), J. Biol. Chem., 286, 2536-2542.
[Van de Casteele 1990] Van de Casteele, M.; Demarez, M.; Legrain, C.; Glansdorff, N.; Pierard, A. Pathways of arginine biosynthesis in extreme thermophilic archaeo- and eubacteria (1990), J. Gen. Microbiol., 136, 1177-1183.
[Lakhal-Naouar 2012] Lakhal-Naouar, I.; Jardim, A.; Strasser, R.; Luo, S.; Kozakai, Y.; Nakhasi, H.L.; Duncan, R.C. Leishmania donovani argininosuccinate synthase is an active enzyme associated with parasite pathogenesis (2012), PLoS Negl. Trop. Dis., 6, e1849.
[Bateman 2017] Bateman, L.A.; Ku, W.M.; Heslin, M.J.; Contreras, C.M.; Skibola, C.F.; Nomura, D.K. Argininosuccinate synthase 1 is a metabolic regulator of colorectal cancer pathogenicity (2017), ACS Chem. Biol., 12, 905-911 .
[Lu 2014] Lu, Y.; Ward, S.; Nieto, N. Ethanol plus the Jo2 fas agonistic antibody-induced liver injury is attenuated in mice with partial ablation of argininosuccinate synthase (2014), Alcoholism, 38, 649-656 .
[Wu 2015] Wu, D.; Peng, Y.; Zhou, J.; Yang, Y.T.; Rao, C.L.; Bai, S.J.; Zhou, X.Y.; Chen, J.; Liao, L.; Liang, Z.H.; Yang, D.Y.; Xie, P. Identification and validation of argininosuccinate synthase as a candidate urinary biomarker for major depressive disorder (2015), Clin. Chim. Acta, 451, 142-148 .
[Henriet 2017] Henriet, E.; Abou Hammoud, A.; Dupuy, J.W.; Dartigues, B.; Ezzoukry, Z.; Dugot-Senant, N.; Leste-Lasserre, T.; Pallares-Lupon, N.; Nikolski, M.; Le Bail, B.; Blanc, J.F.; Balabaud, C.; Bioulac-Sage, P.; Raymond, A.A.; Saltel, F. Argininosuccinate synthase 1 (ASS1) A marker of unclassified hepatocellular adenoma and high bleeding risk (2017), Hepatology, 66, 2016-2028 .
[Chng 2014] Chng, Y.R.; Ong, J.L.; Ching, B.; Chen, X.L.; Wong, W.P.; Chew, S.F.; Ip, Y.K. Molecular characterization of argininosuccinate synthase and argininosuccinate lyase from the liver of the African lungfish Protopterus annectens, and their mRNA expression levels in the liver, kidney, brain and skeletal muscle during aestivation (2014), J. Comp. Physiol. B, 184, 835-853 .
[Huang 2014] Huang, Z.; Wang, T.S.; Zhao, Y.C.; Zuo, R.J.; Deng, W.B.; Chi, Y.J.; Yang, Z.M. Cyclic adenosine monophosphate-induced argininosuccinate synthase 1 expression is essential during mouse decidualization (2014), Mol. Cell. Endocrinol., 388, 20-31 .
[Miyamoto 2017] Miyamoto, T.; Lo, P.H.Y.; Saichi, N.; Ueda, K.; Hirata, M.; Tanikawa, C.; Matsuda, K. Argininosuccinate synthase 1 is an intrinsic Akt repressor transactivated by p53 (2017), Sci. Adv., 3, e1603204 .
[Sardar 2016] Sardar, A.; Jardim, A.; Ghosh, A.; Mandal, A.; Das, S.; Saini, S.; Abhishek, K.; Singh, R.; Verma, S.; Kumar, A.; Das, P. Genetic manipulation of Leishmania donovani to explore the involvement of argininosuccinate synthase in oxidative stress management (2016), PLoS Negl. Trop. Dis., 10, e0004308 .